pregnenolone 16-acetonitrile
Rattus norvegicus, Comparative Toxicogenomics Database, MeSH C071461

Pregnenolone 16-acetonitrile results in increased expression of mRNA:
- Cyp2c22, Gsta2, Gsta4, Gstm2, Nr0b2, UGT2B17 (PMID 21311750)

Pregnenolone 16-acetonitrile results in decreased expression of mRNA:
- Nr1i2 (PMID 21311750)

Pregnenolone 16-acetonitrile results in decreased expression of protein:
- Nr1i2 (PMID 21311750)

Interactions in context:
- [pregnenolone 16-acetonitrile binds to and results in increased activity of NR1I2 protein] which results in increased expression of ABCC2 mRNA (PMID 21311750)
- [pregnenolone 16-acetonitrile binds to and results in increased activity of NR1I2 protein] which results in increased expression of CYP3A23-3A1 mRNA (PMID 21311750)
- pregnenolone 16-acetonitrile binds to and results in increased activity of NR1I2 protein (PMID 21311750)
- [pregnenolone 16-acetonitrile binds to and results in increased activity of NR1I2 protein] which results in decreased expression of NR1I2 mRNA (PMID 21311750, 21311750)
